Relations of Homo sapiens BAK1 in PhosphoSitePlus, through Pathway Commons

BAK1 has its phosphorylation controlled by BMX [PMID 20959805, 23189150, 25649765].